Type: protein
Organism: Homo sapiens

Targets:
[this protein] up-regulates the activity of MYO6 by phosphorylation at Thr405. PMID 11517222
[this protein] up-regulates the activity of [this protein] by phosphorylation at Ser154. PMID 11278486
[this protein] up-regulates RAF1 by phosphorylation at Ser338. PMID 9823899
[this protein] up-regulates the activity of SYN1 by phosphorylation at Ser605. PMID 12237306
[this protein] down-regulates CALD1 by phosphorylation at Ser714, Ser744. PMID 20858431
[this protein] down-regulates the activity of SORT1 by phosphorylation at Ser793. PMID 31767632
[this protein] down-regulates TNNI3 by phosphorylation at Ser150. PMID 15769444
[this protein] acts, with unknown effect, on TNNI3 by phosphorylation at Ser150. PMID 12242269

Regulator: PAK3
Identifier: O75914
Protein name: Serine/threonine-protein kinase PAK 3